Risperidone (JP18/USP/INN)
KEGG drug D00426
Also called: Risperdal (TN)

Properties
* Formula: C23H27FN4O2
* Exact mass: 410.2118
* Mol weight: 410.48

Efficacy
* Antipsychotic, Neuroleptic

Diseases
* Schizophrenia
* Bipolar mania

Targets
* DRD2
* HTR2A

Pathways of the targets
* Neuroactive ligand-receptor interaction (hsa04080)
* Serotonergic synapse (hsa04726)
* Dopaminergic synapse (hsa04728)

Metabolism
* Enzyme: CYP2D6, CYP3A4

Class
* Neuropsychiatric agent
* DG01478  Dopamine antagonist
* DG01474  Dopamine D2-receptor antagonist
* DG03005  Serotonin-dopamine antagonist (SDA)
* DG03200  Antipsychotic agent
* DG03064  Atypical antipsychotic
* Metabolizing enzyme substrate
* DG01644  CYP2D6 substrate
* DG01633  CYP3A/CYP3A4 substrate
* DG02913  CYP3A4 substrate

Products
* RISPERIDONE (A-S Medication Solutions), RISPERIDONE (A-S Medication Solutions), RISPERIDONE (ATLANTIC BIOLOGICALS CORP.), RISPERIDONE (Ajanta Pharma USA), RISPERIDONE (American Health Packaging), RISPERIDONE (Amneal Pharmaceuticals LLC), RISPERIDONE (Amneal Pharmaceuticals LLC), RISPERIDONE (Amneal Pharmaceuticals NY LLC), RISPERIDONE (Aphena Pharma Solutions - Tennessee), RISPERIDONE (Aphena Pharma Solutions - Tennessee), RISPERIDONE (Aphena Pharma Solutions - Tennessee), RISPERIDONE (Aurobindo Pharma Limited), RISPERIDONE (AvKARE), RISPERIDONE (AvKARE), RISPERIDONE (AvKARE), RISPERIDONE (AvKARE), RISPERIDONE (Bryant Ranch Prepack), RISPERIDONE (Bryant Ranch Prepack), RISPERIDONE (Bryant Ranch Prepack), RISPERIDONE (Bryant Ranch Prepack), RISPERIDONE (Bryant Ranch Prepack), RISPERIDONE (Bryant Ranch Prepack), RISPERIDONE (Bryant Ranch Prepack), RISPERIDONE (Cardinal Health 107), RISPERIDONE (Chartwell RX), RISPERIDONE (Chartwell RX), RISPERIDONE (Coupler LLC), RISPERIDONE (Coupler LLC), RISPERIDONE (Coupler LLC), RISPERIDONE (Coupler LLC), RISPERIDONE (Coupler LLC), RISPERIDONE (Cranbury Pharmaceuticals), RISPERIDONE (Direct_Rx), RISPERIDONE (Endo USA), RISPERIDONE (Jubilant Cadista Pharmacuticals), RISPERIDONE (Major Pharmaceuticals), RISPERIDONE (NCS HealthCare of KY), RISPERIDONE (Natco Pharma USA LLC), RISPERIDONE (NuCare Pharmaceuticals), RISPERIDONE (NuCare Pharmaceuticals), RISPERIDONE (PD-Rx Pharmaceuticals), RISPERIDONE (PD-Rx Pharmaceuticals), RISPERIDONE (PD-Rx Pharmaceuticals), RISPERIDONE (Proficient Rx LP), RISPERIDONE (Proficient Rx LP), RISPERIDONE (Proficient Rx LP), RISPERIDONE (Proficient Rx LP), RISPERIDONE (Proficient Rx LP), RISPERIDONE (REMEDYREPACK), RISPERIDONE (REMEDYREPACK), RISPERIDONE (REMEDYREPACK), RISPERIDONE (REMEDYREPACK), RISPERIDONE (REMEDYREPACK), RISPERIDONE (REMEDYREPACK), RISPERIDONE (REMEDYREPACK), RISPERIDONE (REMEDYREPACK), RISPERIDONE (REMEDYREPACK), RISPERIDONE (REMEDYREPACK), RISPERIDONE (REMEDYREPACK), RISPERIDONE (REMEDYREPACK), RISPERIDONE (Solco Healthcare US), RISPERIDONE (Sun Pharmaceutical Industries), RISPERIDONE (Teva Pharmaceuticals), RISPERIDONE (Torrent Pharmaceuticals Limited), RISPERIDONE (Westminster Pharmaceuticals), RISPERIDONE (Zydus Lifesciences Limited), RISPERIDONE (Zydus Pharmaceuticals USA)

Classification
* Anatomical Therapeutic Chemical (ATC) classification > N NERVOUS SYSTEM > N05 PSYCHOLEPTICS > N05A ANTIPSYCHOTICS > N05AX Other antipsychotics > N05AX08 Risperidone
* USP drug classification > Antipsychotics > 2nd Generation/Atypical > Risperidone
* USP drug classification > Bipolar Agents > Bipolar Agents, Other > Risperidone
* Therapeutic category of drugs in Japan > 1  Agents affecting nervous system and sensory organs > 11  Agents affecting central nervous system > 117  Psychotropics > 1179  Others
* Drug groups > Neuropsychiatric agent > DG01478  Dopamine antagonist > DG01474  Dopamine D2-receptor antagonist
* Drug groups > Neuropsychiatric agent > DG03005  Serotonin-dopamine antagonist (SDA)
* Drug groups > Neuropsychiatric agent > DG03200  Antipsychotic agent > DG03064  Atypical antipsychotic
* Drug groups > Metabolizing enzyme substrate > DG01644  CYP2D6 substrate
* Drug groups > Metabolizing enzyme substrate > DG01633  CYP3A/CYP3A4 substrate > DG02913  CYP3A4 substrate
* Target-based classification of drugs > G Protein-coupled receptors > Rhodopsin family > Dopamine > DRD2
* Target-based classification of drugs > G Protein-coupled receptors > Rhodopsin family > Serotonin > HTR2A
* Drugs listed in the Japanese Pharmacopoeia > Chemicals
* New drug approvals in Europe [br08329.html] > European public assessment reports (EPAR) authorised medicine
* New drug approvals in the USA, Europe and Japan [br08328.html] > Approval dates by FDA, EMA and PMDA
* Drug metabolizing enzymes and transporters [br08309.html] > Drug metabolizing enzymes
* Pharmacogenomic biomarkers [br08341.html] > Polymorphisms and mutations affecting drug response
* Prodrugs [br08324.html]

Comment
* Serotonin-dopamine antagonists (SDA)
* Active form of prodrug: Paliperidone
* Therapeutic category: 1179
* ATC code: N05AX08
* Product: D00426<JP/US>

Cross-references
* CAS: 106266-06-2
* PubChem: 7847492
* PDB-CCD: 8NU[PDBj]
* LigandBox: D00426
* NIKKAJI: J138.382E
